tbx16 (ZFIN:ZDB-GENE-990615-5)
GO-CAM causal activity model. Organism: Danio rerio.

Annotated activities:
- tbx16 has DNA binding [direct assay: PMID 19158186]
- tbx16 acts causally upstream of or within liver development [genetic interaction: PMID 28658625]
- tbx16 acts causally upstream of or within pronephric glomerulus morphogenesis [mutant phenotype: PMID 23860396]
- tbx16 acts causally upstream of or within hematopoietic stem cell differentiation [mutant phenotype: PMID 19332767]
- tbx16 acts causally upstream of or within pronephric duct morphogenesis [mutant phenotype: PMID 21761484]
- tbx16 acts causally upstream of or within mesoderm development [genetic interaction: PMID 22890044]
- tbx16 acts causally upstream of or within erythrocyte development [mutant phenotype: PMID 24008197]
- tbx16 acts causally upstream of or within regulation of BMP signaling pathway (part of heart jogging) [mutant phenotype: PMID 9334285]
- tbx16 acts causally upstream of or within embryonic heart tube morphogenesis [mutant phenotype: PMID 9334285]
- tbx16 acts causally upstream of or within convergent extension involved in nephron morphogenesis [mutant phenotype: PMID 23860396]
- tbx16 acts causally upstream of or within erythrocyte differentiation [mutant phenotype: PMID 15296721]
- tbx16 acts causally upstream of or within digestive tract development [genetic interaction: PMID 28658625]
- tbx16 acts causally upstream of or within pancreas development [genetic interaction: PMID 28658625]
- tbx16 acts causally upstream of or within determination of left/right symmetry [mutant phenotype: PMID 17765888]
- tbx16 acts causally upstream of or within angiogenesis [mutant phenotype: PMID 19332767]
- tbx16 acts causally upstream of or within myeloid cell development [mutant phenotype: PMID 24008197]
- tbx16 acts causally upstream of or within mesodermal to mesenchymal transition involved in gastrulation [mutant phenotype: PMID 21463614]
- tbx16 acts causally upstream of or within somitogenesis [mutant phenotype: PMID 23246591]
- tbx16 acts causally upstream of or within convergent extension involved in axis elongation [mutant phenotype: PMID 9007236]
- tbx16 acts causally upstream of or within somatic muscle development [mutant phenotype: PMID 22890044]
- tbx16 acts causally upstream of or within somite development [genetic interaction: PMID 28691257]
- tbx16 acts causally upstream of or within paraxial mesoderm formation [genetic interaction: PMID 28691257]
- tbx16 acts causally upstream of or within Kupffer's vesicle development [genetic interaction: PMID 24046323]
- tbx16 acts causally upstream of or within heart looping [mutant phenotype: PMID 9334285]
- tbx16 acts causally upstream of or within intermediate mesoderm development [mutant phenotype: PMID 16532340]
- tbx16 acts causally upstream of or within regulation of endodermal cell fate specification [genetic interaction: PMID 28658625]
- tbx16 acts causally upstream of or within vasculogenesis [mutant phenotype: PMID 19332767]
- tbx16 acts causally upstream of or within pronephros development [mutant phenotype: PMID 24008197]
- tbx16 has transcription cis-regulatory region binding [direct assay: PMID 19158186]
Other statements:
- tbx16 (located in chromatin) [direct assay: PMID 28658625]
- tbx16 (located in nucleus) [direct assay: PMID 12091302]